MNXR163621: aurachin-B,NADH:oxygen oxidoreductase (2',3'-epoxidizing)

Reaction: NADH (MNXM10) + aurachin B (MNXM148093) + 2 H(+) (MNXM1) + O2 (MNXM735438) = Aurachin B epoxide (MNXM148094) + NAD(+) (MNXM8) + H2O (WATER)
Mass and charge balanced.
Compounds:
- NADH (MNXM10; chebi:57945), C21H27N7O14P2, charge -2, SMILES NC(=O)C1=CN([C@@H]2O[C@H](COP(=O)([O-])OP(=O)([O-])OC[C@H]3O[C@@H](N4C=NC5=C4N=CN=C5N)[C@H](O)[C@@H]3O)[C@@H](O)[C@H]2O)C=CC1
- aurachin B (MNXM148093; chebi:90784), C25H32NO2, charge -1, SMILES CC(C)=CCC/C(C)=C/CC/C(C)=C/CC1=C([O-])C(C)=[N+]([O-])C2=C1C=CC=C2
- H(+) (MNXM1; mnx:PROTON), H, charge 1, SMILES [H+]
- O2 (MNXM735438; chebi:15379), O2, charge 0, SMILES O=O
- Aurachin B epoxide (MNXM148094; keggC:C21874), C25H33NO3, charge 0, SMILES CC(C)=CCC/C(C)=C/CCC1(C)OC1CC1=C(O)C(C)=[N+]([O-])C2=C1C=CC=C2
- NAD(+) (MNXM8; chebi:57540), C21H26N7O14P2, charge -1, SMILES NC(=O)C1=CC=C[N+]([C@@H]2O[C@H](COP(=O)([O-])OP(=O)([O-])OC[C@H]3O[C@@H](N4C=NC5=C4N=CN=C5N)[C@H](O)[C@@H]3O)[C@@H](O)[C@H]2O)=C1
- H2O (WATER; mnx:WATER), H2O, charge 0, SMILES [H]O[H]
EC numbers: 1.14.13.-

The same reaction in each source database:
- KEGG R12053 (aurachin-B,NADH:oxygen oxidoreductase (2',3'-epoxidizing)): Aurachin B + NADH + H+ + Oxygen <=> Aurachin B epoxide + NAD+ + H2O
